Magee2 mouse PMID:34464968
Organism: Mus musculus
Type: Gene Ontology causal activity model

Activities:
1. activity of Magee2 [mutant phenotype: PMID 34464968]
   is causally upstream of or within brain development [mutant phenotype: PMID 34464968]

2. activity of Magee2 [mutant phenotype: PMID 34464968]
   is causally upstream of or within brain morphogenesis [mutant phenotype: PMID 34464968]

Gene products: Magee2